MNXR171782: (6-4)DNA photolyase

Reaction: a cytidine dimer in DNA = a cytidine(6-4)cytidine in DNA
Not balanced or not checked.
Compounds:
- a cytidine dimer in DNA (MNXM1091200; rheaG:16047)
- a cytidine(6-4)cytidine in DNA (MNXM1091206; rheaG:16053)
EC numbers: 4.1.99.13 ((6-4)DNA photolyase)

The same reaction in each source database:
- Rhea 62236: a cytidine(6-4)cytidine in DNA = a cytidine dimer in DNA + H(+)
